Organism: Escherichia coli K-12
EC: 2.7.-.-

Reactions catalysed
a-Kdo-(2->4)-a-Kdo-(2->6)-lipid IVA + PE(12:0/10:0) => 1,2-Diacyl-sn-glycerol (didodecanoyl, n-C12:0) + phosphoethanolamine-Kdo2-lipid A
PE(16:0/16:0) + a-Kdo-(2->4)-a-Kdo-(2->6)-lipid IVA => phosphoethanolamine-Kdo2-lipid A + DG(16:0/16:0/0:0)

Function
Involved in catalytic activity. Catalyzes the addition of a phosphoethanolamine (pEtN) moiety to the outer 3-deoxy-D-manno-octulosonic acid (KDO) residue of a KDO(2)-lipid A. Phosphatidylethanolamines with one unsaturated acyl group functions as pEtN donors and the reaction releases diacylglycerol.

Enzyme or complex:  Kdo2-lipid A phosphoethanolamine 7''-transferase (Phosphoethanolamine transferase eptB, eptB, UniProt P37661)